# Amino acid hydroxylases
Class: enzyme

Members:
1. L-Phenylalanine hydroxylase: PAH (phenylalanine hydroxylase)
2. L-Tyrosine hydroxylase: TH (tyrosine hydroxylase)
3. L-Tryptophan hydroxylase 1: TPH1 (tryptophan hydroxylase 1)
4. L-Tryptophan hydroxylase 2: TPH2 (tryptophan hydroxylase 2)